Complex: MERS-CoV NSP9 complex
Organism: Betacoronavirus England 1
Complex Portal accession: CPX-5778
Assembly: Homodimer

RNA binding complex of the MERS coronavirus. It has been speculated that nsp9 dimers bind to single-stranded nascent and template strands as they emerge from the channel of the nsp7-nsp8 primase complex (CPX-5746) at a time when stable secondary structures have not yet formed, protecting ssRNAs from ribonucleolytic cleavage.

Gene Ontology: single-stranded RNA binding (GO:0003727); viral RNA genome replication (GO:0039694)

Components:
- rep processed chain (Replicase polyprotein 1ab, UniProt K9N7C7-PRO_0000422447), 2 copies

Disease: Coronavirus infectious disease [EFO:0007224]: results in infection in animals and humans, has material basis in coronaviruses, which are transmitted by droplet spread of respiratory secretions or transmitted by ingestion of contaminated food.
Evidence: biological system reconstruction evidence based on inference from background scientific knowledge used in manual assertion (ECO:0005547)
References: PMID 14962394, PMID 32288963